Curated chemical-gene interactions, Comparative Toxicogenomics Database (part 2 of 4)
Organism: Gadus morhua

- [Aroclors co-treated with the compound co-treated with Hexachlorocyclohexane co-treated with Toxaphene co-treated with Chlordan] results in increased expression of EIF4G1A mRNA (PMID 37528559)
- [Aroclors co-treated with the compound co-treated with Hexachlorocyclohexane co-treated with Toxaphene co-treated with Chlordan] results in increased expression of EIF6 mRNA (PMID 37528559)
- [Aroclors co-treated with the compound co-treated with Hexachlorocyclohexane co-treated with Toxaphene co-treated with Chlordan] results in increased expression of ELA2 mRNA (PMID 37528559)
- [the compound co-treated with pentabromodiphenyl ether co-treated with perfluorooctane sulfonic acid] results in increased expression of ELA2 mRNA (PMID 37528559)
- [Aroclors co-treated with the compound co-treated with Hexachlorocyclohexane co-treated with Toxaphene co-treated with Chlordan] results in increased expression of ELA3L mRNA (PMID 37528559)
- [the compound co-treated with pentabromodiphenyl ether co-treated with perfluorooctane sulfonic acid] results in increased expression of ELA3L mRNA (PMID 37528559)
- [Aroclors co-treated with the compound co-treated with Hexachlorocyclohexane co-treated with Toxaphene co-treated with Chlordan] results in increased expression of EMC1 mRNA (PMID 37528559)
- [Aroclors co-treated with the compound co-treated with Hexachlorocyclohexane co-treated with Toxaphene co-treated with Chlordan] results in increased expression of EML2 mRNA (PMID 37528559)
- [Aroclors co-treated with the compound co-treated with Hexachlorocyclohexane co-treated with Toxaphene co-treated with Chlordan] results in increased expression of ENPP6 mRNA (PMID 37528559)
- [the compound co-treated with pentabromodiphenyl ether co-treated with perfluorooctane sulfonic acid] results in decreased expression of ERCC5 mRNA (PMID 37528559)
- [Aroclors co-treated with the compound co-treated with Hexachlorocyclohexane co-treated with Toxaphene co-treated with Chlordan] results in increased expression of ERGIC3 mRNA (PMID 37528559)
- [Aroclors co-treated with the compound co-treated with Hexachlorocyclohexane co-treated with Toxaphene co-treated with Chlordan] results in increased expression of ERO1B mRNA (PMID 37528559)
- [Aroclors co-treated with the compound co-treated with Hexachlorocyclohexane co-treated with Toxaphene co-treated with Chlordan] results in increased expression of ERP44 mRNA (PMID 37528559)
- [Aroclors co-treated with the compound co-treated with Hexachlorocyclohexane co-treated with Toxaphene co-treated with Chlordan] results in decreased expression of ESRP2 mRNA (PMID 37528559)
- [Aroclors co-treated with the compound co-treated with Hexachlorocyclohexane co-treated with Toxaphene co-treated with Chlordan] results in decreased expression of FAM149B1 mRNA (PMID 37528559)
- [Aroclors co-treated with the compound co-treated with Hexachlorocyclohexane co-treated with Toxaphene co-treated with Chlordan] results in decreased expression of FAM184AA mRNA (PMID 37528559)
- [the compound co-treated with pentabromodiphenyl ether co-treated with perfluorooctane sulfonic acid] results in decreased expression of FAM184AA mRNA (PMID 37528559)
- [Aroclors co-treated with the compound co-treated with Hexachlorocyclohexane co-treated with Toxaphene co-treated with Chlordan] results in increased expression of FAM49AL mRNA (PMID 37528559)
- [Aroclors co-treated with the compound co-treated with Hexachlorocyclohexane co-treated with Toxaphene co-treated with Chlordan] results in increased expression of FAM98A mRNA (PMID 37528559)
- [Aroclors co-treated with the compound co-treated with Hexachlorocyclohexane co-treated with Toxaphene co-treated with Chlordan] results in increased expression of FARSA mRNA (PMID 37528559)
- [Aroclors co-treated with the compound co-treated with Hexachlorocyclohexane co-treated with Toxaphene co-treated with Chlordan] results in decreased expression of FBF1 mRNA (PMID 37528559)
- [Aroclors co-treated with the compound co-treated with Hexachlorocyclohexane co-treated with Toxaphene co-treated with Chlordan] results in increased expression of FBL mRNA (PMID 37528559)
- [the compound co-treated with pentabromodiphenyl ether co-treated with perfluorooctane sulfonic acid] results in increased expression of FCF1 mRNA (PMID 37528559)
- [Aroclors co-treated with the compound co-treated with Hexachlorocyclohexane co-treated with Toxaphene co-treated with Chlordan] results in decreased expression of FCHO1 mRNA (PMID 37528559)
- [the compound co-treated with pentabromodiphenyl ether co-treated with perfluorooctane sulfonic acid] results in decreased expression of FERRY3 mRNA (PMID 37528559)
- [Aroclors co-treated with the compound co-treated with Hexachlorocyclohexane co-treated with Toxaphene co-treated with Chlordan] results in increased expression of FGD4A mRNA (PMID 37528559)
- [Aroclors co-treated with the compound co-treated with Hexachlorocyclohexane co-treated with Toxaphene co-treated with Chlordan] results in decreased expression of FGFR1A mRNA (PMID 37528559)
- [the compound co-treated with pentabromodiphenyl ether co-treated with perfluorooctane sulfonic acid] results in increased expression of FHL1A mRNA (PMID 37528559)
- [Aroclors co-treated with the compound co-treated with Hexachlorocyclohexane co-treated with Toxaphene co-treated with Chlordan] results in decreased expression of FIRRM mRNA (PMID 37528559)
- [the compound co-treated with pentabromodiphenyl ether co-treated with perfluorooctane sulfonic acid] results in increased expression of FKBP5 mRNA (PMID 37528559)
- [Aroclors co-treated with the compound co-treated with Hexachlorocyclohexane co-treated with Toxaphene co-treated with Chlordan] results in increased expression of FLOT1B mRNA (PMID 37528559)
- [Aroclors co-treated with the compound co-treated with Hexachlorocyclohexane co-treated with Toxaphene co-treated with Chlordan] results in increased expression of FMNL2A mRNA (PMID 37528559)
- [Aroclors co-treated with the compound co-treated with Hexachlorocyclohexane co-treated with Toxaphene co-treated with Chlordan] results in decreased expression of FNBP4 mRNA (PMID 37528559)
- [the compound co-treated with pentabromodiphenyl ether co-treated with perfluorooctane sulfonic acid] results in decreased expression of FNBP4 mRNA (PMID 37528559)
- [the compound co-treated with pentabromodiphenyl ether co-treated with perfluorooctane sulfonic acid] results in increased expression of FRYL mRNA (PMID 37528559)
- [Aroclors co-treated with the compound co-treated with Hexachlorocyclohexane co-treated with Toxaphene co-treated with Chlordan] results in decreased expression of FTCD mRNA (PMID 37528559)
- [Aroclors co-treated with the compound co-treated with Hexachlorocyclohexane co-treated with Toxaphene co-treated with Chlordan] results in increased expression of FYCO1A mRNA (PMID 37528559)
- [Aroclors co-treated with the compound co-treated with Hexachlorocyclohexane co-treated with Toxaphene co-treated with Chlordan] results in increased expression of G3BP1 mRNA (PMID 37528559)
- [Aroclors co-treated with the compound co-treated with Hexachlorocyclohexane co-treated with Toxaphene co-treated with Chlordan] results in decreased expression of GALT mRNA (PMID 37528559)
- [Aroclors co-treated with the compound co-treated with Hexachlorocyclohexane co-treated with Toxaphene co-treated with Chlordan] results in decreased expression of GAMT mRNA (PMID 37528559)
- [Aroclors co-treated with the compound co-treated with Hexachlorocyclohexane co-treated with Toxaphene co-treated with Chlordan] results in increased expression of GCLC mRNA (PMID 37528559)
- [Aroclors co-treated with the compound co-treated with Hexachlorocyclohexane co-treated with Toxaphene co-treated with Chlordan] results in increased expression of GCN1 mRNA (PMID 37528559)
- [the compound co-treated with pentabromodiphenyl ether co-treated with perfluorooctane sulfonic acid] results in increased expression of GDE1 mRNA (PMID 37528559)
- [Aroclors co-treated with the compound co-treated with Hexachlorocyclohexane co-treated with Toxaphene co-treated with Chlordan] results in increased expression of GDI1 mRNA (PMID 37528559)
- [Aroclors co-treated with the compound co-treated with Hexachlorocyclohexane co-treated with Toxaphene co-treated with Chlordan] results in increased expression of GDPD1 mRNA (PMID 37528559)
- [Aroclors co-treated with the compound co-treated with Hexachlorocyclohexane co-treated with Toxaphene co-treated with Chlordan] results in increased expression of GFPT1 mRNA (PMID 37528559)
- [the compound co-treated with pentabromodiphenyl ether co-treated with perfluorooctane sulfonic acid] results in decreased expression of GIGYF2 mRNA (PMID 37528559)
- [Aroclors co-treated with the compound co-treated with Hexachlorocyclohexane co-treated with Toxaphene co-treated with Chlordan] results in decreased expression of GKUP mRNA (PMID 37528559)
- [Aroclors co-treated with the compound co-treated with Hexachlorocyclohexane co-treated with Toxaphene co-treated with Chlordan] results in increased expression of GNPAT mRNA (PMID 37528559)
- [Aroclors co-treated with the compound co-treated with Hexachlorocyclohexane co-treated with Toxaphene co-treated with Chlordan] results in increased expression of GNSA mRNA (PMID 37528559)
- [Aroclors co-treated with the compound co-treated with Hexachlorocyclohexane co-treated with Toxaphene co-treated with Chlordan] results in increased expression of GNSB mRNA (PMID 37528559)
- [Aroclors co-treated with the compound co-treated with Hexachlorocyclohexane co-treated with Toxaphene co-treated with Chlordan] results in increased expression of GOLGA2 mRNA (PMID 37528559)
- [the compound co-treated with pentabromodiphenyl ether co-treated with perfluorooctane sulfonic acid] results in decreased expression of GOLGA5 mRNA (PMID 37528559)
- [Aroclors co-treated with the compound co-treated with Hexachlorocyclohexane co-treated with Toxaphene co-treated with Chlordan] results in increased expression of GORASP1 mRNA (PMID 37528559)
- [the compound co-treated with pentabromodiphenyl ether co-treated with perfluorooctane sulfonic acid] results in decreased expression of GPS2 mRNA (PMID 37528559)
- [Aroclors co-treated with the compound co-treated with Hexachlorocyclohexane co-treated with Toxaphene co-treated with Chlordan] results in decreased expression of GRAMD1C mRNA (PMID 37528559)
- [the compound co-treated with pentabromodiphenyl ether co-treated with perfluorooctane sulfonic acid] results in decreased expression of GRAMD1C mRNA (PMID 37528559)
- [Aroclors co-treated with the compound co-treated with Hexachlorocyclohexane co-treated with Toxaphene co-treated with Chlordan] results in increased expression of GSPT1L mRNA (PMID 37528559)
- [Aroclors co-treated with the compound co-treated with Hexachlorocyclohexane co-treated with Toxaphene co-treated with Chlordan] results in decreased expression of GTF2B mRNA (PMID 37528559)
- [the compound co-treated with pentabromodiphenyl ether co-treated with perfluorooctane sulfonic acid] results in increased expression of GUCY1B1 mRNA (PMID 37528559)
- [Aroclors co-treated with the compound co-treated with Hexachlorocyclohexane co-treated with Toxaphene co-treated with Chlordan] results in increased expression of HDAC1 mRNA (PMID 37528559)
- [Aroclors co-treated with the compound co-treated with Hexachlorocyclohexane co-treated with Toxaphene co-treated with Chlordan] results in decreased expression of HDHD2 mRNA (PMID 37528559)
- [Aroclors co-treated with the compound co-treated with Hexachlorocyclohexane co-treated with Toxaphene co-treated with Chlordan] results in increased expression of HEATR1 mRNA (PMID 37528559)
- [the compound co-treated with pentabromodiphenyl ether co-treated with perfluorooctane sulfonic acid] results in decreased expression of HEATR5B mRNA (PMID 37528559)
- [Aroclors co-treated with the compound co-treated with Hexachlorocyclohexane co-treated with Toxaphene co-treated with Chlordan] results in increased expression of HERPUD1 mRNA (PMID 37528559)
- [Aroclors co-treated with the compound co-treated with Hexachlorocyclohexane co-treated with Toxaphene co-treated with Chlordan] results in increased expression of HMGCS1 mRNA (PMID 37528559)
- [the compound co-treated with pentabromodiphenyl ether co-treated with perfluorooctane sulfonic acid] results in decreased expression of HMGXB3 mRNA (PMID 37528559)
- [Aroclors co-treated with the compound co-treated with Hexachlorocyclohexane co-treated with Toxaphene co-treated with Chlordan] results in decreased expression of HSD17B14 mRNA (PMID 37528559)
- [Aroclors co-treated with the compound co-treated with Hexachlorocyclohexane co-treated with Toxaphene co-treated with Chlordan] results in increased expression of HSPA5 mRNA (PMID 37528559)
- [Aroclors co-treated with the compound co-treated with Hexachlorocyclohexane co-treated with Toxaphene co-treated with Chlordan] results in increased expression of HSPA9 mRNA (PMID 37528559)
- [Aroclors co-treated with the compound co-treated with Hexachlorocyclohexane co-treated with Toxaphene co-treated with Chlordan] results in decreased expression of HSPB7 mRNA (PMID 37528559)
- [Aroclors co-treated with the compound co-treated with Hexachlorocyclohexane co-treated with Toxaphene co-treated with Chlordan] results in increased expression of HSPD1 mRNA (PMID 37528559)
- [Aroclors co-treated with the compound co-treated with Hexachlorocyclohexane co-treated with Toxaphene co-treated with Chlordan] results in increased expression of HYOU1 mRNA (PMID 37528559)
- [Aroclors co-treated with the compound co-treated with Hexachlorocyclohexane co-treated with Toxaphene co-treated with Chlordan] results in increased expression of IARS1 mRNA (PMID 37528559)
- [the compound co-treated with pentabromodiphenyl ether co-treated with perfluorooctane sulfonic acid] results in decreased expression of ICE2 mRNA (PMID 37528559)
- [Aroclors co-treated with the compound co-treated with Hexachlorocyclohexane co-treated with Toxaphene co-treated with Chlordan] results in increased expression of IFI30A mRNA (PMID 37528559)
- [the compound co-treated with pentabromodiphenyl ether co-treated with perfluorooctane sulfonic acid] results in increased expression of IFT20 mRNA (PMID 37528559)
- [the compound co-treated with pentabromodiphenyl ether co-treated with perfluorooctane sulfonic acid] results in decreased expression of IGHMBP2 mRNA (PMID 37528559)
- [Aroclors co-treated with the compound co-treated with Hexachlorocyclohexane co-treated with Toxaphene co-treated with Chlordan] results in decreased expression of IKBKB mRNA (PMID 37528559)
- [the compound co-treated with pentabromodiphenyl ether co-treated with perfluorooctane sulfonic acid] results in decreased expression of IKBKG mRNA (PMID 37528559)
- [Aroclors co-treated with the compound co-treated with Hexachlorocyclohexane co-treated with Toxaphene co-treated with Chlordan] results in decreased expression of ILKAP mRNA (PMID 37528559)
- [Aroclors co-treated with the compound co-treated with Hexachlorocyclohexane co-treated with Toxaphene co-treated with Chlordan] results in increased expression of IMPDH1B mRNA (PMID 37528559)
- [Aroclors co-treated with the compound co-treated with Hexachlorocyclohexane co-treated with Toxaphene co-treated with Chlordan] results in decreased expression of INPP5B mRNA (PMID 37528559)
- [the compound co-treated with pentabromodiphenyl ether co-treated with perfluorooctane sulfonic acid] results in decreased expression of INPP5B mRNA (PMID 37528559)
- [Aroclors co-treated with the compound co-treated with Hexachlorocyclohexane co-treated with Toxaphene co-treated with Chlordan] results in decreased expression of INTS3 mRNA (PMID 37528559)
- [the compound co-treated with pentabromodiphenyl ether co-treated with perfluorooctane sulfonic acid] results in decreased expression of INTS3 mRNA (PMID 37528559)
- [Aroclors co-treated with the compound co-treated with Hexachlorocyclohexane co-treated with Toxaphene co-treated with Chlordan] results in increased expression of IPO4 mRNA (PMID 37528559)
- [Aroclors co-treated with the compound co-treated with Hexachlorocyclohexane co-treated with Toxaphene co-treated with Chlordan] results in decreased expression of ITFG2 mRNA (PMID 37528559)
- [Aroclors co-treated with the compound co-treated with Hexachlorocyclohexane co-treated with Toxaphene co-treated with Chlordan] results in decreased expression of ITK mRNA (PMID 37528559)
- [Aroclors co-treated with the compound co-treated with Hexachlorocyclohexane co-treated with Toxaphene co-treated with Chlordan] results in increased expression of ITPKA mRNA (PMID 37528559)
- [Aroclors co-treated with the compound co-treated with Hexachlorocyclohexane co-treated with Toxaphene co-treated with Chlordan] results in decreased expression of KHDC4 mRNA (PMID 37528559)
- [the compound co-treated with pentabromodiphenyl ether co-treated with perfluorooctane sulfonic acid] results in decreased expression of KHDC4 mRNA (PMID 37528559)
- [Aroclors co-treated with the compound co-treated with Hexachlorocyclohexane co-treated with Toxaphene co-treated with Chlordan] results in decreased expression of KIF7 mRNA (PMID 37528559)
- [the compound co-treated with pentabromodiphenyl ether co-treated with perfluorooctane sulfonic acid] results in decreased expression of KIF7 mRNA (PMID 37528559)
- [the compound co-treated with pentabromodiphenyl ether co-treated with perfluorooctane sulfonic acid] results in increased expression of KLHDC2 mRNA (PMID 37528559)
- [Aroclors co-treated with the compound co-treated with Hexachlorocyclohexane co-treated with Toxaphene co-treated with Chlordan] results in increased expression of KPNB1 mRNA (PMID 37528559)
- [Aroclors co-treated with the compound co-treated with Hexachlorocyclohexane co-treated with Toxaphene co-treated with Chlordan] results in increased expression of LARS1B mRNA (PMID 37528559)
- [Aroclors co-treated with the compound co-treated with Hexachlorocyclohexane co-treated with Toxaphene co-treated with Chlordan] results in decreased expression of LCK mRNA (PMID 37528559)
- [Aroclors co-treated with the compound co-treated with Hexachlorocyclohexane co-treated with Toxaphene co-treated with Chlordan] results in decreased expression of LDHD mRNA (PMID 37528559)
- [the compound co-treated with pentabromodiphenyl ether co-treated with perfluorooctane sulfonic acid] results in increased expression of LDLRAP1B mRNA (PMID 37528559)
- [Aroclors co-treated with the compound co-treated with Hexachlorocyclohexane co-treated with Toxaphene co-treated with Chlordan] results in decreased expression of LEPR mRNA (PMID 37528559)
- [Aroclors co-treated with the compound co-treated with Hexachlorocyclohexane co-treated with Toxaphene co-treated with Chlordan] results in increased expression of LIPEB mRNA (PMID 37528559)
- [the compound co-treated with pentabromodiphenyl ether co-treated with perfluorooctane sulfonic acid] results in increased expression of LIX1L mRNA (PMID 37528559)
- [Aroclors co-treated with the compound co-treated with Hexachlorocyclohexane co-treated with Toxaphene co-treated with Chlordan] results in increased expression of LMNB2 mRNA (PMID 37528559)
- [Aroclors co-treated with the compound co-treated with Hexachlorocyclohexane co-treated with Toxaphene co-treated with Chlordan] results in increased expression of LRPAP1 mRNA (PMID 37528559)
- [Aroclors co-treated with the compound co-treated with Hexachlorocyclohexane co-treated with Toxaphene co-treated with Chlordan] results in decreased expression of LRR1 mRNA (PMID 37528559)
- [the compound co-treated with pentabromodiphenyl ether co-treated with perfluorooctane sulfonic acid] results in decreased expression of LUC7L3 mRNA (PMID 37528559)
- [Aroclors co-treated with the compound co-treated with Hexachlorocyclohexane co-treated with Toxaphene co-treated with Chlordan] results in decreased expression of MAN2C1 mRNA (PMID 37528559)
- [Aroclors co-treated with the compound co-treated with Hexachlorocyclohexane co-treated with Toxaphene co-treated with Chlordan] results in increased expression of MANF mRNA (PMID 37528559)
- [the compound co-treated with pentabromodiphenyl ether co-treated with perfluorooctane sulfonic acid] results in increased expression of MAP2K7 mRNA (PMID 37528559)
- [the compound co-treated with pentabromodiphenyl ether co-treated with perfluorooctane sulfonic acid] results in decreased expression of MAP3K4 mRNA (PMID 37528559)
- [Aroclors co-treated with the compound co-treated with Hexachlorocyclohexane co-treated with Toxaphene co-treated with Chlordan] results in increased expression of MARS1 mRNA (PMID 37528559)
- [Aroclors co-treated with the compound co-treated with Hexachlorocyclohexane co-treated with Toxaphene co-treated with Chlordan] results in increased expression of MDH1AB mRNA (PMID 37528559)
- [Aroclors co-treated with the compound co-treated with Hexachlorocyclohexane co-treated with Toxaphene co-treated with Chlordan] results in increased expression of ME2 mRNA (PMID 37528559)
- [Aroclors co-treated with the compound co-treated with Hexachlorocyclohexane co-treated with Toxaphene co-treated with Chlordan] results in increased expression of MECR mRNA (PMID 37528559)
- [Aroclors co-treated with the compound co-treated with Hexachlorocyclohexane co-treated with Toxaphene co-treated with Chlordan] results in decreased expression of METTL14 mRNA (PMID 37528559)
- [Aroclors co-treated with the compound co-treated with Hexachlorocyclohexane co-treated with Toxaphene co-treated with Chlordan] results in decreased expression of MIA2 mRNA (PMID 37528559)
- [the compound co-treated with pentabromodiphenyl ether co-treated with perfluorooctane sulfonic acid] results in increased expression of MIEF2 mRNA (PMID 37528559)
- [Aroclors co-treated with the compound co-treated with Hexachlorocyclohexane co-treated with Toxaphene co-treated with Chlordan] results in increased expression of MLEC mRNA (PMID 37528559)
- [the compound co-treated with pentabromodiphenyl ether co-treated with perfluorooctane sulfonic acid] results in increased expression of MLX mRNA (PMID 37528559)
- [Aroclors co-treated with the compound co-treated with Hexachlorocyclohexane co-treated with Toxaphene co-treated with Chlordan] results in increased expression of MOB1A mRNA (PMID 37528559)
- [Aroclors co-treated with the compound co-treated with Hexachlorocyclohexane co-treated with Toxaphene co-treated with Chlordan] results in increased expression of MPHOSPH10 mRNA (PMID 37528559)
- [Aroclors co-treated with the compound co-treated with Hexachlorocyclohexane co-treated with Toxaphene co-treated with Chlordan] results in increased expression of MRPL12 mRNA (PMID 37528559)
- [Aroclors co-treated with the compound co-treated with Hexachlorocyclohexane co-treated with Toxaphene co-treated with Chlordan] results in decreased expression of MRS2 mRNA (PMID 37528559)
- [Aroclors co-treated with the compound co-treated with Hexachlorocyclohexane co-treated with Toxaphene co-treated with Chlordan] results in increased expression of MTDH mRNA (PMID 37528559)
- [Aroclors co-treated with the compound co-treated with Hexachlorocyclohexane co-treated with Toxaphene co-treated with Chlordan] results in decreased expression of MTHFSD mRNA (PMID 37528559)
- [Aroclors co-treated with the compound co-treated with Hexachlorocyclohexane co-treated with Toxaphene co-treated with Chlordan] results in increased expression of MTR mRNA (PMID 37528559)
- [Aroclors co-treated with the compound co-treated with Hexachlorocyclohexane co-treated with Toxaphene co-treated with Chlordan] results in increased expression of MYBBP1A mRNA (PMID 37528559)

Compound: Hydrocarbons, Chlorinated (MeSH D006843)
